Differential gene expression and identification of growth-related genes in the pituitary gland of South African goats
Differential gene expression and identification of growth-related genes in the pituitary gland of South African goats. Keabetswe T. Ncube, et al. Front Genet. 2022;13:811193. PMC9442344, F5

Top three enriched pathways of (A) p53 Signalling pathway (B) RNA degradation pathway and (C) PI3K-Akt signalling pathway. Genes involved are highlighted in red.

Text mining of the figure suggests these Homo sapiens genes: SLC26A5, DKK3, TMED7, LINC01194, ELAVL4, EVC2
